Relations between molecules in a Homo sapiens pathway from PathBank.
These relations were computed from reaction records, so a cited paper may support only one of the underlying steps.

- Found in complexes with one another: CHUK, DUSP1, ELP1, IKBKB, IKBKG [PMID 9346485, 9751059, 9751060, 10893415, 11057907, 11971985 and 10 more].
- Found in complexes with one another: CD40, TRAF3, TRAF6.
- Found in complexes with one another: MAP3K1, MAPK14.
- Found in complexes with one another: NFKB1, NFKBIA [PMID 9738011, 11973130, 12620219, 12972430, 14743216, 15653317].
- CD40 interacts with CD40LG [PMID 1280226, 10647992, 23918987]; MAP3K1 [PMID 18635759, 32041822]; MAPK14.
- Each of CD40LG, MAP3K1 interacts with TRAF3, TRAF6.
- CHUK interacts with MAP3K1 [PMID 9689078, 9819420, 16286467]; MAPK14; NFKB1 [PMID 10469655, 11976329, 14743216, 25609649, 35271311]; NFKBIA [PMID 9244310, 9252186, 9346485, 9520446, 9689078, 9721103 and 51 more].
- DUSP1 interacts with MAP3K1, NFKB1, NFKBIA; MAPK14 [PMID 7535770, 11278799, 11359773, 20347885, 20936779, 25241761 and 3 more].
- ELP1 interacts with MAP3K1, NFKB1; MAPK14 [PMID 11714725]; NFKBIA [PMID 9751059, 14743216, 32912968].
- IKBKB interacts with MAP3K1 [PMID 9819420, 11057907, 16286467]; MAPK14 [PMID 20797629]; NFKB1 [PMID 10469655, 11158290, 11976329, 14743216, 22536447, 25241761 and 2 more]; NFKBIA [PMID 9346485, 9520446, 9689078, 9721103, 9751059, 9891086 and 63 more].
- IKBKG interacts with MAP3K1 [PMID 18635759]; MAPK14; NFKB1 [PMID 14743216, 15043934, 25609649, 27609421, 35140242, 35271311]; NFKBIA [PMID 11064457, 11830587, 14743216, 15218148, 15670770, 15749833 and 18 more].
- MAPK14 interacts with TRAF3; TRAF6 [PMID 10346818, 11847341].
- NFKB1 interacts with NFKBIA [PMID 7739549, 7891711, 8631829, 8887676, 9135156, 9426183 and 30 more]; TNFAIP3 [PMID 28923245].
- NFKBIA interacts with TNFAIP3.

Genes (14): CD40, CD40LG, CHUK, DUSP1, ELP1, IKBKB, IKBKG, MAP3K1, MAPK14, NFKB1, NFKBIA, TNFAIP3, TRAF3, TRAF6

Pathway: CD40L Signalling Pathway